Reaction: (3S,5S)-carbapenam-3-carboxylate,2-oxoglutarate:oxygen oxidoreductase (dehydrating)
KEGG reaction R10415

[Equation]
(3S,5S)-Carbapenam-3-carboxylic acid + 2-Oxoglutarate + Oxygen <=> (5R)-Carbapen-2-em-3-carboxylate + Succinate + CO2 + H2O

[Compounds]
* H2O (C00001, H2O)
* Oxygen (C00007, O2)
* CO2 (C00011, CO2)
* 2-Oxoglutarate (C00026, C5H6O5)
* Succinate (C00042, C4H6O4)
* (5R)-Carbapen-2-em-3-carboxylate (C06669, C7H7NO3)
* (3S,5S)-Carbapenam-3-carboxylic acid (C17367, C7H9NO3)

[Substrate-product pairs]
* (5R)-Carbapen-2-em-3-carboxylate / (3S,5S)-Carbapenam-3-carboxylic acid (RC03174)

[Pathways]
* Carbapenem biosynthesis (map00332)
* Metabolic pathways (map01100)
* Biosynthesis of secondary metabolites (map01110)

[Modules]
* Carbapenem-3-carboxylate biosynthesis, pyrroline-5-carboxylate + malonyl-CoA => carbapenem-3-carboxylate (M00675)

[Enzymes]
* (5R)-carbapenem-3-carboxylate synthase (EC 1.14.20.3)
* (EC 1.14.20.-)

[Orthologs]
* (5R)-carbapenem-3-carboxylate synthase (cpmC, carC, K18315)

[Cross-references]
* RHEA: 36614
